Organism: Homo sapiens
Source: UniProt keyword, keyword

Members (11):
- CYP11A1, CYP11B1, CYP11B2, CYP17A1, CYP21A2, FDX1, HSD3B1, HSD3B2, HSD3B7, PBX1, STAR

Category: Steroidogenesis